One subsystem of OptFlux repository model iBP722, a genome-scale metabolic model of an organism that the file does not name: 2 reactions and 2 genes.
The model file names no subsystems; reactions are grouped by the subsystem or pathway that their identifiers have in BiGG, VMH, KEGG or MetaCyc, so a group may be only a fragment of its pathway.

1. L-Glutamate:NADP+ oxidoreductase (deaminating), EC 1.4.1.4
   L-Glutamate + H2O + NADP+ ⇌ NH4+ + NADPH + 2-Oxoglutarate + H+  (cytosol)
   Genes: Asuc_0375

2. L-Glutamate:ammonia ligase (ADP-forming), EC 6.3.1.2
   L-Glutamate + NH4+ + ATP → ADP + Orthophosphate + L-Glutamine  (cytosol)
   Genes: Asuc_0166

Subsystem: Glutamate metabolism